Propanoate metabolism in Corynebacterium striatum
Subsystem of iCstr1054FB23 (BioModels MODEL2304270001), a genome-scale metabolic model of Corynebacterium striatum. It holds 15 reactions and 16 genes.

1. Alcohol dehydrogenase (L-lactaldehyde), EC 1.1.1.21, 1.1.1.6, 1.1.1.78
   L-Lactaldehyde + NAD+ <=> H+ + Methylglyoxal + NADH  (default)
   KEGG R02531, R10715; MetaNetX MNXR95715

2. Aldose reductase (methylglyoxal), EC 1.1.1.-
   H+ + Methylglyoxal + NADPH => Acetol cytosol + NADP+  (default)
   Genes: I6I11_05980
   Rhea 27986, 27987; KEGG R02528; MetaNetX MNXR95788

3. Methylglyoxal synthase, EC 4.2.3.3
   Dihydroxyacetone phosphate => Methylglyoxal + Phosphate  (default)
   Genes: none (spontaneous)
   Rhea 17937, 17938; KEGG R01016; MetaNetX MNXR101551

4. 2-Oxobutanoate formate lyase, EC 2.3.1.54
   2-Oxobutanoate + CoA => Formate + Propanoyl-CoA  (default)
   Genes: I6I11_06285 or (I6I11_06275 and I6I11_06285)
   Rhea 28054, 28055; KEGG R06987; MetaNetX MNXR102135

5. 2-methylcitrate synthase, EC 2.3.3.5
   H2O + Oxaloacetate + Propanoyl-CoA => 2-Methylcitrate + CoA + H+  (default)
   Genes: I6I11_12295
   Rhea 23780, 23781; KEGG R00931; MetaNetX MNXR101417

6. 2-methylcitrate dehydratase, EC 4.2.1.79
   2-Methylcitrate => Cis-2-Methylaconitate + H2O  (default)
   Genes: I6I11_12285
   Rhea 17725, 17726; KEGG R04424; MetaNetX MNXR101413

7. 2-methylisocitrate dehydratase, EC 4.2.1.99
   Cis-2-Methylaconitate + H2O <=> Methylisocitrate  (default)
   Genes: I6I11_02345
   Rhea 17941, 17942; KEGG R04425; MetaNetX MNXR101580

8. Methylisocitrate lyase, EC 4.1.3.30
   Methylisocitrate <=> Pyruvate + Succinate  (default)
   Genes: I6I11_12290
   Rhea 16809, 16810; KEGG R00409; MetaNetX MNXR101415

9. Succinyl-CoA synthetase (ADP-forming), EC 6.2.1.5
   ATP + CoA + Succinate <=> ADP + Phosphate + Succinyl-CoA  (default)
   Genes: I6I11_06610 or (I6I11_09225 and I6I11_09230)
   Rhea 17661, 17662; KEGG R00405; MetaNetX MNXR104635

10. Propanoyl-CoA:NADP+ 2-oxidoreductase, EC 1.3.1.-, 1.3.1.84
   NADP+ + Propanoyl-CoA <=> H+ + NADPH + Propenoyl-CoA  (default)
   Genes: I6I11_08625
   Rhea 26454, 26455; KEGG R00919; MetaNetX MNXR102415

11. Propionyl-CoA carboxylase, EC 6.4.1.3
   ATP + Bicarbonate + Propanoyl-CoA => ADP + H+ + (S)-Methylmalonyl-CoA + Phosphate  (default)
   Genes: I6I11_12325 and I6I11_12370
   Rhea 23720, 23721; KEGG R01859; MetaNetX MNXR103100

12. Methylmalonyl-CoA decarboxylase, EC 4.1.1.41, 4.1.1.9
   H+ + (S)-Methylmalonyl-CoA => CO2 + Propanoyl-CoA  (default)
   Genes: I6I11_08030
   Rhea 21396, 21397; KEGG R00923; MetaNetX MNXR101656

13. Phosphate acetyltransferase, EC 2.3.1.222, 2.3.1.8
   Phosphate + Propanoyl-CoA => CoA + Propanoyl phosphate  (default)
   Genes: I6I11_07220
   Rhea 28046, 28047; KEGG R00921; MetaNetX MNXR102416

14. Acetyl-CoA carboxylase, EC 6.4.1.2
   Acetyl-CoA + ATP + Bicarbonate => ADP + H+ + Malonyl CoA + Phosphate  (default)
   Genes: I6I11_12325 or I6I11_12590
   Rhea 11308, 11309; KEGG R00742; MetaNetX MNXR95219

15. Malonyl-CoA Decarboxylase cytoplasmic, EC 4.1.1.9
   H+ + Malonyl CoA => Acetyl-CoA + CO2  (default)
   Genes: I6I11_08030 and I6I11_12325 and I6I11_12370
   Rhea 18781, 18782; KEGG R00233; MetaNetX MNXR101412